D-xylose degradation VI

Organisms with evidence: Escherichia coli str. K-12 substr. MG1655, Haloferax volcanii, Caulobacter vibrioides CB15, Saccharolobus solfataricus P2
Source: MetaCyc
The source copy stores no step order; order and directions below are inferred from shared metabolites.

Reactions in order:
1. D-xylopyranose + NADP+ => D-xylono-1,4-lactone + NADPH + H+ (EC 1.1.1.424; RXN-21503)
   enzyme: D-xylose dehydrogenase (D-xylono-1,4-lactone-forming), gene not recorded
2. D-xylono-1,4-lactone + H2O => D-xylonate + H+ (EC 3.1.1.68; RXN-19753)
   enzyme: D-xylono-1,4-lactonase, gene not recorded
3. D-xylonate => H2O + 2-dehydro-3-deoxy-D-arabinonate (EC 4.2.1.82; XYLONATE-DEHYDRATASE-RXN)
   enzyme: D-xylonate dehydratase [Escherichia coli], encoded by yagF (b0269); located in cytosol
   enzyme: D-xylonate dehydratase [Haloferax volcanii], encoded by xad (HVO_B0038A)
   enzyme: D-xylonate dehydratase [Escherichia coli], encoded by yjhG (b4297); activated by Mn2+, Mg2+; located in cytosol
   enzyme: xylonate dehydratase [Caulobacter crescentus], encoded by xylD (A0A0H3C6H6); cofactors: Mg2+, a [FeS] iron-sulfur cluster
   enzyme: D-xylonate dehydratase [Sulfolobus solfataricus], encoded by SSO26655 (Q97VG1)
4. 2-dehydro-3-deoxy-D-arabinonate + NAD+ => 5-hydroxy-2,4-dioxopentanoate + NADH + H+ (EC 1.1.1.ex; RXN-22813)
   enzyme: D-KDP 4-dehydrogenase, gene not recorded
5. 5-hydroxy-2,4-dioxopentanoate + H2O => pyruvate + glycolate + H+ (EC 3.7.1.26; RXN-22815)
   enzyme: 5-hydroxy-2,4-dioxopentanoate hydrolase, gene not recorded

Genes (5): yagF, xad, yjhG, xylD, SSO26655

Identifier: PWY-8330
Pathway class: D-xylose Degradation
Expected taxonomic range: Bacteria
Key reactions: D-KDP 4-dehydrogenase
